L-threonine biosynthesis in Xanthomonas campestris pv. campestris (strain ATCC 33913 / DSM 3586 / NCPPB 528 / LMG 568 / P 25)

Class: Amino-acid biosynthesis

Sub-pathway: L-threonine from L-aspartate
Step 4 of 5: Homoserine kinase, gene thrB (XCC1801), UniProt Q8P9Q0, EC 2.7.1.39
  L-homoserine + ATP = O-phospho-L-homoserine + ADP + H(+) [RHEA:13985]
  Location: Cytoplasm
  Evidence for the pathway: by sequence model
